HTR1A: pathway-derived functional interactions
Reactome functional interaction network. Organism: Homo sapiens.

HTR1A is acted on by [catalysis] GRK1, GRK2, GRK3, GRK4, GRK5, GRK6, GRK7.
HTR1A is functionally linked, without direction, to [same complex, shared input] ARRB1, ARRB2, GNAI1, GNAI2, GNAI3, GNG10, GNG12, GNG2, GNG3, GNG4, GNG5, GNG7, GNG8, GNGT1, GNGT2.